Drug group: Meclofenamic acid
KEGG drug group DG00758

Class:
  Anti-inflammatory
  DG01911  Anti-inflammatory drug, fenamic acid derivatives
  DG01504  Nonsteroidal anti-inflammatory drug (NSAID)
  DG01911  Anti-inflammatory drug, fenamic acid derivatives

Members:
  D02341  Meclofenamic acid (USAN/INN)
  D00169  Meclofenamate sodium (USP)  <US>
  D08162  Meclofenamate sodium

Comment:
  ATC code: M01AG04 M02AA18
